Reaction: 1,2-Diacyl-sn-glycerol(18:2(9Z,12Z)/16:0) + (9Z)-hexadecenoate = Triacylglycerol (18:2(9Z,12Z)/16:0/16:1(9Z)) + H2O
Not balanced or not checked.
Compounds:
- 1,2-Diacyl-sn-glycerol(18:2(9Z,12Z)/16:0) (MNXM1091552; biggM:12dgr182n6160)
- (9Z)-hexadecenoate (MNXM1107900; chebi:32372), C16H29O2, charge -1, SMILES CCCCCC/C=C\CCCCCCCC(=O)[O-]
- Triacylglycerol (18:2(9Z,12Z)/16:0/16:1(9Z)) (MNXM1094222; biggM:tag182n61601619Z)
- H2O (WATER; mnx:WATER), H2O, charge 0, SMILES [H]O[H]

The same reaction in each source database:
- BiGG: H+ + Hexadecenoate (n-C16:1) + 1,2-Diacyl-sn-glycerol(18:2(9Z,12Z)/16:0) = H2O H2O + Triacylglycerol (18:2(9Z,12Z)/16:0/16:1(9Z))

Names: Triacylglycerol acylhydrolase (18:2(9Z,12Z)/16:0/16:1(9Z))

Source identifiers: BiGG TAGAH_LNA_PALM_HDE_c
MetaNetX MNXR162851
